# CHD1L
Organism: Homo sapiens
Identifier: Q86WJ1
Protein name: ATP-dependent chromatin remodeler CHD1L

Regulation collected from pathway and interaction resources:
1. PARP1 (Poly [ADP-ribose] polymerase 1) activates CHD1L [BioGRID, DIP, HINT, SPIKE; PMID 22146311, 19666485, 33053171, 35271311]

Intercellular roles and location: intracellular